One subsystem of iEC1356_Bl21DE3, a genome-scale metabolic model of Escherichia coli BL21(DE3): 3 reactions and 5 genes.
The model file names no subsystems; reactions are grouped by the subsystem or pathway that their identifiers have in BiGG, VMH, KEGG or MetaCyc, so a group may be only a fragment of its pathway.

- N Acetyl D galactosamine 6 phosphate + H2O → D Galactosamine 6 phosphate + Ammonium in the cytosol. D Galactosamine 6 phosphate isomerase, encoded by ECD_RS15660.
- D Galactosamine 6 phosphate + H2O → Ammonium + D-Tagatose 6-phosphate in the cytosol. N Acetyl D Galactosamine 6 phosphate isomerase (EC 5.3.1.-), encoded by ECD_RS15660.
- D Galactosamine [periplasm] + Phosphoenolpyruvate [cytosol] → D Galactosamine 6 phosphate [cytosol] + Pyruvate [cytosol]. D Galactosamine transport via PEPPyr  periplasm, encoded by ECD_RS15625 and ECD_RS15645 and ECD_RS15650 and ECD_RS15655.

Genes: ECD_RS15660, ECD_RS15625, ECD_RS15645, ECD_RS15650, ECD_RS15655

Subsystem: Alternate Carbon source